# acid phosphatase (class A)
KEGG ortholog K09474
Symbol: phoN
EC: 3.1.3.2

Reactions catalysed:
FMN + H2O <=> Riboflavin + Orthophosphate (R00548)

Pathways:
Riboflavin metabolism (map00740)
Metabolic pathways (map01100)
Two-component system (map02020)

Functional classification:
Enzymes > 3. Hydrolases > 3.1  Acting on ester bonds > 3.1.3  Phosphoric-monoester hydrolases > 3.1.3.2  acid phosphatase

Genes in model organisms:
Pseudomonas aeruginosa PAO1: PA0190

Cross-references:
COG: COG0671
GO: 0003993

References:
Kasahara M et al. Molecular analysis of the Salmonella typhimurium phoN gene, which encodes nonspecific acid phosphatase. J Bacteriol 173:6760-5 (1991) PMID:1938882
